integrin
Organism: Homo sapiens
Source: UniProt_keyword, functional category of intercellular communication
Parent category: receptor

Members (26):
- ITGA1, ITGA10, ITGA11, ITGA2, ITGA2B, ITGA3, ITGA4, ITGA5, ITGA6, ITGA7, ITGA8, ITGA9, ITGAD, ITGAE, ITGAL, ITGAM, ITGAV, ITGAX, ITGB1, ITGB2, ITGB3, ITGB4, ITGB5, ITGB6, ITGB7, ITGB8